Reaction: S-adenosyl-L-homocysteine (MNXM1102167) + NADP(+) (MNXM5) + Methionine-synthase-cob-II-alamins (MNXM732144) + METHIONINE-SYNTHASE-METHYLCOBALAMIN (MNXM741433) = S-adenosyl-L-methionine (MNXM1363767) + NADPH (MNXM738702)
Not balanced or not checked.
Compounds:
- S-adenosyl-L-homocysteine (MNXM1102167; chebi:57856), C14H20N6O5S, charge 0, SMILES NC1=NC=NC2=C1N=CN2[C@@H]1O[C@H](CSCC[C@H]([NH3+])C(=O)[O-])[C@@H](O)[C@H]1O
- NADP(+) (MNXM5; chebi:58349), C21H25N7O17P3, charge -3, SMILES NC(=O)C1=CC=C[N+]([C@@H]2O[C@H](COP(=O)([O-])OP(=O)([O-])OC[C@H]3O[C@@H](N4C=NC5=C4N=CN=C5N)[C@H](OP(=O)([O-])[O-])[C@@H]3O)[C@@H](O)[C@H]2O)=C1
- Methionine-synthase-cob-II-alamins (MNXM732144; seedM:cpd27507), C68H94CoN16O15P*2, charge -1, SMILES [*][NH2+][C@@H](CC1=CN=CN1[Co-3]123N4C5=C(CCC(N)=O)[C@](C)(CC(N)=O)C4=C(C)C4=[N+]1[C@@](C)([C@H]1[C@H](CC(N)=O)[C@@](C)(CCC(=O)NC[C@@H](C)OP(=O)([O-])O[C@H]6[C@@H](O)[C@@H](N7C=NC8=CC(C)=C(C)C=C87)O[C@@H]6CO)C(=C(C)C6=[N+]2C(=C5)C(C)(C)[C@@H]6CCC(N)=O)N13)[C@@](C)(CC(N)=O)[C@@H]4CCC(N)=O)C([*])=O
- METHIONINE-SYNTHASE-METHYLCOBALAMIN (MNXM741433; seedM:cpd27445), C69H97CoN16O15P*2, charge -1, SMILES [*][NH2+][C@@H](CC1=CN=CN1[Co-3]123(C)N4C5=C(CCC(N)=O)[C@](C)(CC(N)=O)C4=C(C)C4=[N+]1[C@@](C)([C@H]1[C@H](CC(N)=O)[C@@](C)(CCC(=O)NC[C@@H](C)OP(=O)([O-])O[C@H]6[C@@H](O)[C@@H](N7C=NC8=CC(C)=C(C)C=C87)O[C@@H]6CO)C(=C(C)C6=[N+]2C(=C5)C(C)(C)[C@@H]6CCC(N)=O)N13)[C@@](C)(CC(N)=O)[C@@H]4CCC(N)=O)C([*])=O
- S-adenosyl-L-methionine (MNXM1363767; chebi:59789), C15H23N6O5S, charge 1, SMILES C[S+](CC[C@H]([NH3+])C(=O)[O-])C[C@H]1O[C@@H](N2C=NC3=C2N=CN=C3N)[C@H](O)[C@@H]1O
- NADPH (MNXM738702; chebi:57783), C21H26N7O17P3, charge -4, SMILES NC(=O)C1=CN([C@@H]2O[C@H](COP(=O)([O-])OP(=O)([O-])OC[C@H]3O[C@@H](N4C=NC5=C4N=CN=C5N)[C@H](OP(=O)([O-])[O-])[C@@H]3O)[C@@H](O)[C@H]2O)C=CC1

The same reaction in each source database:
- ModelSEED: NADPH + S-Adenosyl-L-methionine = NADP + S-Adenosyl-homocysteine + METHIONINE-SYNTHASE-METHYLCOBALAMIN + Methionine-synthase-cob-II-alamins

Names: Methionine synthase reductase; 2.1.1.135-RXN.m; Methionine synthase cob(II)alamin reductase (methylating); [Methionine synthase]-cobalamin methyltransferase (cob(II)alamin reducing); [methionine synthase] reductase
EC numbers: 1.16.1.8 ([methionine synthase] reductase)
Source identifiers: ModelSEED rxn27501
MetaNetX MNXR178068
